PCBP2: innate immunity interactions
Curated in InnateDB. Organism: Homo sapiens.

ADRB2 physically associates with PCBP2 (physical association). coimmunoprecipitation, epithelial cell, embryonic kidney cell line, PMID 23798571
EEB physically associates with PCBP2 (physical association). anti bait coimmunoprecipitation, epithelial cell, prostate gland, PMID 24457600